Automatic matches of the figure's words to Homo sapiens gene names (unchecked): FGF19, PLIN2, UCP1, APOE

Caption: Effects of Akkermansia muciniphila and its derived parts on ameliorating metabolic disorders. (1) A. muciniphila-derived protein P9 directly combined with ICAM-2 and activated the GLP-1 secretion in intestinal L cells, propionate was the metabolite of A. muciniphila and also activated the GLP-1, thereby enhancing insulin secretion and alleviating hyperglycemia. (2) A. muciniphila modulated the expression of genes involved in lipid metabolism, including PPARγ, PLIN2, UCP1, ApoE, LDL. (3) A. muciniphila facilitated the transportation of L-aspartate from gut to liver, L-aspartate upregulated the LKB1-AMPK pathway and ameliorated liver steatosis. (4) A. muciniphila decreased the level of βCDCA, which was one of the FXR inhibitors, thus increasing the intestinal FGF15/19 secretion. FGF15/19 acted on multiple tissues, improved hyperlipidemia and liver steatosis. Upward aspects are indicated in black, downward aspects are indicated in red. ICAM-2, intercellular adhesion molecule 2; GLP-1, glucagon-like peptide-1; FGF15/19, fibroblast growth factor 15/19; βCDCA, 3β-chenodeoxycholic acid; FXR, farnesoid X receptor; L-asp., L-aspartate; LKB1, liver kinase B1; HDAC, histone deacetylases; UCP1, uncoupling protein 1; PLIN2, perilipin2; PPARγ, peroxisome proliferator-activated receptor gamma; LDL, low-density lipoprotein; ApoE, apolipoprotein E.
Paper: Function of Akkermansia muciniphila in type 2 diabetes and related diseases. Jinjie Li, et al. Front Microbiol. 2023;14:1172400. PMC10310354, F2
Pathway figure: Function of Akkermansia muciniphila in type 2 diabetes and related diseases
